MNXR127626: glycerone-phosphate O-acyltransferase

Reaction: 1-hexadecanoylglycerone 3-phosphate + CoA = hexadecanoyl-CoA + dihydroxyacetone phosphate
Mass and charge balanced.
Compounds:
- 1-hexadecanoylglycerone 3-phosphate (MNXM1061; chebi:58303), C19H35O7P, charge -2, SMILES CCCCCCCCCCCCCCCC(=O)OCC(=O)COP(=O)([O-])[O-]
- CoA (MNXM727276; chebi:57287), C21H32N7O16P3S, charge -4, SMILES CC(C)(COP(=O)([O-])OP(=O)([O-])OC[C@H]1O[C@@H](N2C=NC3=C2N=CN=C3N)[C@H](O)[C@@H]1OP(=O)([O-])[O-])[C@@H](O)C(=O)NCCC(=O)NCCS
- hexadecanoyl-CoA (MNXM1106160; chebi:57379), C37H62N7O17P3S, charge -4, SMILES CCCCCCCCCCCCCCCC(=O)SCCNC(=O)CCNC(=O)[C@H](O)C(C)(C)COP(=O)([O-])OP(=O)([O-])OC[C@H]1O[C@@H](N2C=NC3=C2N=CN=C3N)[C@H](O)[C@@H]1OP(=O)([O-])[O-]
- dihydroxyacetone phosphate (MNXM77; chebi:57642), C3H5O6P, charge -2, SMILES O=C(CO)COP(=O)([O-])[O-]
EC numbers: 2.3.1.42 (glycerone-phosphate O-acyltransferase)

The same reaction in each source database:
- Rhea 40715: dihydroxyacetone phosphate + hexadecanoyl-CoA = 1-hexadecanoylglycerone 3-phosphate + CoA
- SABIO-RK 11908: Glycerone phosphate + Palmitoyl-CoA = Coenzyme A + Palmitoylglycerone phosphate
- VMH HMR_0705: Palmitoyl-CoA (n-C16:0CoA) + Dihydroxyacetone phosphate => Coenzyme A + 1-palmitoyl-dihydroxyacetone-phosphate
